SEMA3E
Organism: Homo sapiens
Protein name: Semaphorin-3E

Receptors in cell-cell communication lists:
1. PLXND1 (Plexin-D1): listed by Baccin 2019 (via LIANA), CellChatDB (via LIANA), CellChatDB v2, CellPhoneDB (via LIANA), CellPhoneDB v5, CellTalkDB, Cellinker (via LIANA), ConnectomeDB2025, EMBRACE (via LIANA), HPMR (via LIANA), ICELLNET v2, LIANA consensus, LRdb, NicheNet v1, NicheNet v2, OmniPath ligrecextra, Ramilowski 2015, Raredon 2019, connectomeDB2020, iTALK; SEMA3 signalling; secreted signaling; Signaling by Semaphorin; ligand-receptor; Semaphorin; secreted ligand; literature supported; stimulation; Semaphorins; PMID 22325954, 21724832, 20664171, 15550623, 19887479, 17318185, 26633812
2. NRP1 (Neuropilin-1): listed by Baccin 2019 (via LIANA), CellTalkDB, Cellinker (via LIANA), EMBRACE (via LIANA), LIANA consensus, LRdb, NicheNet v2, OmniPath ligrecextra, Ramilowski 2015, iTALK; putative; PMID 20664165, 27439112
3. NRP2 (Neuropilin-2): listed by Cellinker (via LIANA), LIANA consensus, NicheNet v2
4. PLXNB3 (Plexin-B3): listed by ConnectomeDB2025; inferred from the human pair; PMID 38628398